nicotinate D-ribonucleoside:orthophosphate ribosyltransferase
KEGG reaction R02295

## Equation
Nicotinate D-ribonucleoside + Orthophosphate <=> Nicotinate + alpha-D-Ribose 1-phosphate + H+

## Compounds
- Orthophosphate (C00009, H3PO4)
- H+ (C00080, H)
- Nicotinate (C00253, C6H5NO2)
- alpha-D-Ribose 1-phosphate (C00620, C5H11O8P)
- Nicotinate D-ribonucleoside (C05841, C11H14NO6)

## Substrate-product pairs
- Nicotinate / Nicotinate D-ribonucleoside (RC00033)

## Pathways
- Nicotinate and nicotinamide metabolism (map00760)
- Metabolic pathways (map01100)

## Enzymes
- purine-nucleoside phosphorylase (EC 2.4.2.1)

## Orthologs
- purine-nucleoside phosphorylase (punA, PNP, K03783): human PNP; budding yeast PNP1; E. coli xapA
- purine-nucleoside phosphorylase (deoD, K03784): E. coli deoD
